# calcipression-3
KEGG ortholog K17905
Symbol: RCAN3

## Genes in model organisms
Homo sapiens (human): RCAN3
